One subsystem of OptFlux repository model iCyj826, a genome-scale metabolic model of an organism that the file does not name: 7 reactions and 6 genes.
The model file names no subsystems; reactions are grouped by the subsystem or pathway that their identifiers have in BiGG, VMH, KEGG or MetaCyc, so a group may be only a fragment of its pathway.

1. 1-Deoxy-D-xylulose-5-phosphate pyruvate-lyase (carboxylating), EC 2.2.1.7
   Pyruvate + H+ + Glyceraldehyde3-phosphate => CO2 + 1-deoxy-D-xylulose5-phosphate  (cytosol)
   Genes: Cyan7822_0988

2. Thiamin hydrolase, EC 3.5.99.2
   H2O + Thiamin => H+ + Toxopyrimidine + 4-Methyl-5--2-hydroxyethyl-thiazole  (cytosol)
   Genes: Cyan7822_0028

3. ATP:4-amino-5-hydroxymethyl-2-methylpyrimidine 5-phosphotransferase, EC 2.7.1.49
   ATP + Toxopyrimidine => ADP + 4-Amino-5-phosphomethyl-2-methylpyrimidine  (cytosol)
   Genes: Cyan7822_2313

4. ATP:4-amino-2-methyl-5-phosphomethylpyrimidine phosphotransferase, EC 2.7.4.7
   ATP + 4-Amino-5-phosphomethyl-2-methylpyrimidine => ADP + 4-Amino-2-methyl-5-diphosphomethylpyrimidine  (cytosol)
   Genes: Cyan7822_2313

5. 2-Methyl-4-amino-5-hydroxymethylpyrimidine-diphosphate:4-methyl-5-, EC 2.5.1.3
   H+ + 4-Methyl-5--2-phosphoethyl-thiazole + 4-Amino-2-methyl-5-diphosphomethylpyrimidine => PPi + Thiamine phosphate  (cytosol)
   Genes: Cyan7822_5094

6. ATP:thiamin-phosphate phosphotransferase, EC 2.7.4.16
   ATP + Thiamine phosphate => ADP + TPP  (cytosol)
   Genes: Cyan7822_2292

7. TPP phosphohydrolase, EC 3.6.1.15
   H2O + TPP => H+ + Phosphate + Thiamine phosphate  (cytosol)
   Genes: Cyan7822_3587

Subsystem: Thiamine metabolism